Pathway figure: Proposed biosynthetic pathway of asperpyrone-type bis-naphtho-Gamma-pyrones in Aspergillus niger
Paper: PMC6270783
Text mining of the figure suggests these Mus musculus genes: Hc, oh, Och, H20
